A KEGG ortholog group

Reactions catalysed:
Undecaprenyl-diphospho-N-acetylmuramoyl-(N-acetylglucosamine)-L-alanyl-D-glutamyl-meso-2,6-diaminopimeloyl-D-alanyl-D-alanine + [GlcNAc-(1->4)-Mur2Ac(oyl-L-Ala-g-D-Glu-A2pm-D-Ala-D-Ala)]n-diphosphoundecaprenol <=> di-trans,poly-cis-Undecaprenyl diphosphate + [GlcNAc-(1->4)-Mur2Ac(oyl-L-Ala-g-D-Glu-A2pm-D-Ala-D-Ala)]n-diphosphoundecaprenol (R04519)
G10555 + G10557(n) <=> di-trans,poly-cis-Undecaprenyl diphosphate + G10557(n+1) (R06177)

Pathways:
Peptidoglycan biosynthesis (map00550)
Metabolic pathways (map01100)

Functional classification:
KEGG Orthology (KO) > Brite Hierarchies > Protein families: metabolism > Glycosyltransferases
KEGG Orthology (KO) > Brite Hierarchies > Protein families: metabolism > Peptidoglycan biosynthesis and degradation proteins
Enzymes > 2. Transferases > 2.4  Glycosyltransferases > 2.4.99  Transferring other glycosyl groups > 2.4.99.28  peptidoglycan glycosyltransferase
Enzymes > 3. Hydrolases > 3.4  Acting on peptide bonds (peptidases) > 3.4.16  Serine-type carboxypeptidases > 3.4.16.4  serine-type D-Ala-D-Ala carboxypeptidase
Glycosyltransferases > Polysaccharide > Bacterial polysaccharide (excluding LPS)
Peptidoglycan biosynthesis and degradation proteins > Peptidoglycan biosynthesis and degradation > Glycosyltransferase/DD-Transpeptidase (Class A PBP)
Glycosyltransferase reactions [br08203.html] > Other reactions

Name of this ortholog: penicillin-binding protein 1B
KEGG ortholog K05365
Symbol: mrcB
EC: 2.4.99.28, 3.4.16.4

Genes in model organisms:
Escherichia coli K-12 MG1655: mrcB
Pseudomonas aeruginosa PAO1: mrcB

Cross-references:
COG: COG0744
GO: 0008658 0008955 0009002
CAZy: GT51

References:
Broome-Smith JK et al. The nucleotide sequences of the ponA and ponB genes encoding penicillin-binding protein 1A and 1B of Escherichia coli K12. Eur J Biochem 147:437-46 (1985) PMID:3882429
Nakagawa J et al. Functional biosynthesis of cell wall peptidoglycan by polymorphic bifunctional polypeptides. Penicillin-binding protein 1Bs of Escherichia coli with activities of transglycosylase and transpeptidase. J Biol Chem 259:13937-46 (1984) PMID:6389538
